Pathway figure: Gas Chromatography/Mass Spectrometry-Based Metabolomic Profiling Reveals Alterations in Mouse Plasma and Liver in Response to Fava Beans
Paper: Gas Chromatography/Mass Spectrometry-Based Metabolomic Profiling Reveals Alterations in Mouse Plasma and Liver in Response to Fava Beans. Man Xiao, et al. PLoS One. 2016;11(3):e0151103. PMC4794218, Fig 8
Possible Homo sapiens genes, matched automatically to the figure's text: G6PD

Caption: Putative metabolic pathways were inferred from changes in the intermediates levels in the liver of the G6PDx-FB mice. Red indicates the significantly elevated metabolites relative to those in the controls. Green shows significantly reduced metabolites relative to those in the controls.
